A KEGG ortholog group

Pathways:
  Phagosome (map04145)
  Cell adhesion molecules (map04514)
  Antigen processing and presentation (map04612)
  Hematopoietic cell lineage (map04640)
  Th1 and Th2 cell differentiation (map04658)
  Th17 cell differentiation (map04659)
  Intestinal immune network for IgA production (map04672)
  Type I diabetes mellitus (map04940)
  Leishmaniasis (map05140)
  Toxoplasmosis (map05145)
  Staphylococcus aureus infection (map05150)
  Tuberculosis (map05152)
  Influenza A (map05164)
  Human T-cell leukemia virus 1 infection (map05166)
  Herpes simplex virus 1 infection (map05168)
  Epstein-Barr virus infection (map05169)
  Asthma (map05310)
  Autoimmune thyroid disease (map05320)
  Inflammatory bowel disease (map05321)
  Systemic lupus erythematosus (map05322)
  Rheumatoid arthritis (map05323)
  Allograft rejection (map05330)
  Graft-versus-host disease (map05332)
  Viral myocarditis (map05416)

Diseases:
  Asthma (H00079)
  Systemic lupus erythematosus (H00080)
  Allograft rejection (H00083)
  Dilated cardiomyopathy (H00294)
  Tuberculosis (H00342)
  Type 1 diabetes mellitus (H00408)
  Rheumatoid arthritis (H00630)
  Dermatitis herpetiformis (H01362)
  Multiple sclerosis (H01490)
  Vogt-Koyanagi-Harada syndrome (H01504)
  Celiac disease (H02123)
  Primary central nervous system lymphoma (H02424)

Functional classification:
  KEGG Orthology (KO) > Brite Hierarchies > Protein families: signaling and cellular processes > Exosome
  Exosome > Exosomal proteins > Exosomal proteins of haemopoietic cells  (B-cell, T-cell, DC-cell, reticulocyte, and mast cell)
  Exosome > Exosomal proteins > Exosomal proteins of epithelial cells
  Exosome > Exosomal proteins > Exosomal proteins of breast milk

This ortholog is MHC class II antigen.
KEGG ortholog K06752
Symbol: MHC2

Genes in model organisms:
  Homo sapiens (human): 100507709, 100507714, 100509457, 101060835, HLA-DMA, HLA-DMB, HLA-DOA, HLA-DOB, HLA-DPA1, HLA-DPB1, HLA-DQA1, HLA-DQA2, HLA-DQB1, HLA-DQB2, HLA-DRA, HLA-DRB1, HLA-DRB3, HLA-DRB4, HLA-DRB5
  Mus musculus (house mouse): H2-Ea, H2-Aa, H2-Ab1, H2-Eb1, H2-DMa, H2-DMb1, H2-DMb2, H2-Oa, H2-Ob, H2-Eb2
  Rattus norvegicus (rat): RT1-Db2, RT1-DOa, RT1-Ha, RT1-Da, RT1-Db1, RT1-DMb, RT1-DMa, RT1-Ba, RT1-Bb, RT1-DOb
  Danio rerio (zebrafish): mhc2dhb, mhc2dab, mhc2dcb, mhc2deb, mhc2a, a1, mhc2dga, mhc2dgb, si:busm1-194e12.8, si:busm1-266f07.1, mhc2daa, mhc2d8.46a, mhc2a1, zgc:123077, mhc2d8.35a1

References:
  Handunnetthi L et al. Regulation of major histocompatibility complex class II gene expression, genetic variation and disease. Genes Immun 11:99-112 (2010) doi:10.1038/gene.2009.83
  Weber DA et al. Enhanced dissociation of HLA-DR-bound peptides in the presence of HLA-DM. Science 274:618-20 (1996) PMID:8849454
  Kelly AP et al. A new human HLA class II-related locus, DM. Nature 353:571-3 (1991) PMID:1922365
